Type: chemical
Organism: Homo sapiens

Targets:
1. [this chemical] up-regulates the activity of CNR1 by chemical activation. PMID 31160049
2. [this chemical] up-regulates the activity of CNR2 by chemical activation. PMID 31160049

Regulator: 5-(1,1-Dimethylheptyl)-2-[5-hydroxy-2-(3-hydroxypropyl)cyclohexyl]phenol
Identifier: CID:104895